3-Methoxy-4-hydroxyphenylethyleneglycol (cpd03321) in ModelSEED biochemistry

formula C9H12O4, charge 0, mass 184.0; SMILES COc1cc([C@@H](O)CO)ccc1O; InChIKey FBWPWWWZWKPJFL-QMMMGPOBSA-N

Synonyms: 3-methoxy-4-hydroxyphenylglycol; 4-hydroxy-3-methoxyphenylglycol; HMPG; MHPG; MHPG piperazine; MOPEG; hydroxymethoxyphenylglycol; methoxy-hydroxyphenyl glycol

KEGG C05594; MetaCyc CPD-11497

Formed in:
- S-Adenosyl-L-methionine + 3,4-Dihydroxyphenylethyleneglycol <=> S-Adenosyl-homocysteine + H+ + 3-Methoxy-4-hydroxyphenylethyleneglycol (rxn03334, EC 2.1.1.6)
Consumed in:
- NAD + 3-Methoxy-4-hydroxyphenylethyleneglycol <=> NADH + H+ + 3-Methoxy-4-hydroxyphenylglycolaldehyde (rxn21217, EC 1.1.1.1)